Transcription factor: TF (transferrin)
Species: Homo sapiens
Database: OmniPath curated transcription factor targets

Targets, with the resources that list them (1):
- JUN (Jun proto-oncogene, AP-1 transcription factor subunit): KEGG
